Phenylpropanoid biosynthesis in Vanilla planifolia (Vanilla)

Class: Aromatic compound metabolism

Member: 4-hydroxybenzaldehyde synthase, chloroplastic, gene 4HBS, UniProt P0DO76, EC 4.1.2.66
  (E)-4-coumarate + H2O => 4-hydroxybenzaldehyde + acetate [RHEA:78827] PMID:12423881
  Regulation: Inhibited by ascorbate.
  Location: Plastid, chloroplast
  Function: Involved in the biosynthesis of vanillin (4-hydroxy-3-methoxy-benzaldehyde) and derivative natural products, key components of vanilla pods flavor (PubMed:12423881). Catalyzes the conversion of (E)-4-coumarate to 4-hydroxybenzaldehyde, a vanillin precursor (PubMed:12423881). Mediates the conversion of ferulic acid to 3-methoxy-4-hydroxybenzaldehyde with a very low efficiency (PubMed:12423881). Cannot use cinnamic, caffeic, sinapic and o-coumaric acids as substrates (PubMed:12423881).
  Evidence for the pathway: experimental (PMID:12423881)
Member: Vanillin synthase, chloroplastic, gene VAN, UniProt A0A0F7G352, EC 4.1.2.65
  (E)-ferulate + H2O => vanillin + acetate [RHEA:76491] PMID:24941968, PMID:29186560
  4-O-beta-D-glucosyl-trans-ferulate + H2O => 4-O-beta-D-glucosyl-vanillin + acetate [RHEA:76503] PMID:24941968, PMID:29186560
  (E)-ferulate + H2O => 3-hydroxy-3-(4-hydroxy-3-methoxyphenyl)propanoate [RHEA:79427] PMID:24941968, PMID:29186560
  3-hydroxy-3-(4-hydroxy-3-methoxyphenyl)propanoate => vanillin + acetate [RHEA:79439] PMID:24941968, PMID:29186560
  4-O-beta-D-glucosyl-trans-ferulate + H2O => 3-hydroxy-3-(4-O-beta-D-glucosyl-3-methoxyphenyl)propanoate [RHEA:79443] PMID:24941968, PMID:29186560
  3-hydroxy-3-(4-O-beta-D-glucosyl-3-methoxyphenyl)propanoate => 4-O-beta-D-glucosyl-vanillin + acetate [RHEA:79447] PMID:24941968, PMID:29186560
  Location: Plastid, chloroplast
  Evidence for the pathway: experimental (PMID:24941968, PMID:29186560)
